iECP_1309: Transport Inner Membrane
Organism: Escherichia coli 536
11 reactions and 5 genes.

- Phosphoenolpyruvate [periplasm] + Phosphate [cytosol] => Phosphoenolpyruvate [cytosol] + Phosphate [periplasm]. Phosphoenolpyruvate phosphate antiporter periplasm, encoded by ECP_2978.
- Aminoimidazole-riboside [periplasm] <=> Aminoimidazole-riboside [cytosol]. Aminoimidazole riboside facilitated transport periplasm, no gene assigned.
- L-tartrate [periplasm] <=> L-tartrate [cytosol]. Tartrate facilitated transport periplasm, no gene assigned.
- 4-Hydroxyphenylacetate [periplasm] + H+ [periplasm] => 4-Hydroxyphenylacetate [cytosol] + H+ [cytosol]. 4 hydroxyphenylacetate transport in via proton symport periplasm, encoded by ECP_2289.
- D-Glycerate 2-phosphate [periplasm] + Phosphate [cytosol] => D-Glycerate 2-phosphate [cytosol] + Phosphate [periplasm]. D Glycerate 2 phosphate phosphate antiporter periplasm, encoded by ECP_2978.
- ATP [cytosol] + L Cystine [periplasm] + H2O [cytosol] => ADP [cytosol] + L Cystine [cytosol] + H+ [cytosol] + Phosphate [cytosol]. L cystine uptake via ABC system periplasm (EC 3.6.3.21), no gene assigned.
- ATP [cytosol] + H2O [cytosol] + Salmochelin-S4 [cytosol] => ADP [cytosol] + H+ [cytosol] + Phosphate [cytosol] + Salmochelin-S4 [periplasm]. Salmochelin S4 transport via ABC system periplasm, encoded by ECP_0305.
- Deoxyribose [periplasm] + H+ [periplasm] <=> Deoxyribose [cytosol] + H+ [cytosol]. Deoxy D ribose transport via proton symport periplasm, encoded by ECP_2982.
- 3-Phospho-D-glycerate [periplasm] + Phosphate [cytosol] => 3-Phospho-D-glycerate [cytosol] + Phosphate [periplasm]. 3 Phospho D glycerate phosphate antiporter periplasm, encoded by ECP_2978.
- 2 H+ [periplasm] + Oxaloacetate [periplasm] => 2 H+ [cytosol] + Oxaloacetate [cytosol]. Oxaloacetate transport via proton symport 2 H  periplasm, encoded by ECP_3628.
- ATP [cytosol] + Enterochelin [cytosol] + H2O [cytosol] => ADP [cytosol] + Enterochelin [periplasm] + H+ [cytosol] + Phosphate [cytosol]. Enterochelin transport2 via ABC system periplasm, encoded by ECP_0305.

Genes: ECP_2978, ECP_2289, ECP_0305, ECP_2982, ECP_3628